Pathway: Meiosis - yeast
KEGG reference pathway map04113
Class: Cellular Processes > Cell growth and death

During meiosis, a single round of DNA replication is followed by two rounds of chromosome segregation, called meiosis I and meiosis II. At meiosis I, one pair of sister chromatids recombines with, then segregates from, its homologous pair, while the sister chromatids segregate from each other at meoisis II. In yeast, the switch to enter growth phase or meiosis phase is controlled by nutritional signals. At the onset of meiosis, nutritional signaling pathways converge on transcriptional regulation of Ime1. Ime1 is a transcriptional activator to promote expression of early meiosis-specific genes required for pre-meiotic DNA replication and meiotic recombination. Two of the early meiosis-specific genes, a transcriptional activator, Ndt80, and a CDK2 homolog, Ime2, are required for the transcription of middle meiosis-specific genes, which includes B-type cyclin genes and genes involved in spore wall formation. Polo-like kinase Cdc5, whose expression is activated by Ndt80, is required for the critical step in meiotic progression. Cdc5 regulates sister-kinetochore co-orientation by promoting the localization of Mam1 and Lrs4, components of the co-orientation complex, to kinetochores. Cdc5 also phosphorylates the meiotic cohesin subunit Rec8, which is essential for its cleavage and removal by separase. Moreover, Cdc5 promotes the release of protein phosphatase Cdc14 from the nuclezus, which is required for anaphase I spindle disassembly and exit from meiosis I. The centromeric protein Sgo1 is a key regulator of meiotic chromosome segregation. Sgo1 with PP2A may protect pericentromeric but not arm cohesion of sister chromatids during meiosis I. Sgo1 then disappears at meiosis II to allow sister chromatids to separate.

## Interactions and regulation
- Key: -> activation, -| inhibition, => induced expression, =| repressed expression, --- binding, -+- dissociation, ..> indirect effect, -/- lost interaction, ... state change.
- D-Glucose is linked to the complex of GPR1 + GNAI (relation type not given)
- the complex of GPR1 + GNAI -> adenylate cyclase
- KRAS -> adenylate cyclase
- PPP1C -| RED1 (phosphorylation, indirect effect)
- the complex of RED1 + HORMAD -> SUM1 (indirect effect)
- the complex of RED1 + HORMAD -| SWE1 (phosphorylation, indirect effect)
- SUM1 =| NDT80; GIP1; SPS1; SPS4; SPR3
- NDT80 => GIP1; SPS1; SPS4; SPR3; CLB1; CLB3_4; CDC5
- CDC5 -| REC8 (phosphorylation)
- CDC5 -> MAM1; LRS4; CDC14 (indirect effect)
- CDC14 -> the complex of CDC28 + CLB1 (indirect effect)
- the complex of CDC28 + CLB1 -| AMA1 (phosphorylation)
- MAM1 --- LRS4
- SWE1 -| CDC28 (phosphorylation)
- MEK1 -> RED1 (phosphorylation)
- the complex of DDC1 + MEC3 + HRAD1 --- HRAD17
- the complex of DDC1 + MEC3 + HRAD1 -> MEC1
- MEC1 -> RED1; RAD9; CHEK1; RAD53 (phosphorylation)
- RAD53 -> CDC5 (phosphorylation)
- RAD9 -> RAD53
- RAD9 -> CHEK1 (indirect effect)
- CHEK1 -> PDS1 (phosphorylation)
- PDS1 -| ESP1
- ESP1 -| the complex of SMC3 + SMC1 + REC8 + STAG1_2; CDC14
- HRAD17 -> MEC1
- the complex of MAD2 + MAD1 -| the complex of APC1 group (APC1, APC2, APC3, APC4, APC5, APC6, APC7, APC8, APC9, APC10, APC11, APC12, SWM1) + CDC20
- the complex of APC1 group + CDC20 -| PDS1 (ubiquitination)
- ESP1 -| the complex of SMC3 + SMC1 + REC8 + STAG1_2
- BUB1 -> SGO1 (indirect effect)
- SGO1 --- the complex of PPP2R5 + PPP2R1/PPP2C
- the complex of PPP2R5 + PPP2R1/PPP2C -> REC8 (indirect effect)
- MND2 -| the complex of APC1 group + AMA1
- the complex of APC1 group + AMA1 -| PDS1; SSP1 (ubiquitination)
- the complex of CDC28 + CLN3 -> the complex of SWI6 + SWI4 (phosphorylation)
- the complex of SWI6 + SWI4 => CLN2
- CLN2 -| IME1 (indirect effect)
- IME1 => IME2; NDT80; SPO11; DMC1; ZIP1
- IME2 -> SIC1; NDT80 (phosphorylation)
- IME2 -| SUM1 (phosphorylation)
- SIC1 -| the complex of CDC28 + CLB5_6
- the complex of CDC28 + CLB5_6 -> CDC6 (phosphorylation)
- CDC6 --- ORC1 group (ORC1, ORC2, ORC3, ORC4, ORC5, ORC6)
- ORC1 group --- MCM5 group (MCM5, MCM7, MCM4, MCM2, MCM3, MCM6)
- MCM5 group --- TAH11
- TAH11 --- CDC6
- MATA1 -| RME1
- RME1 =| IME1
- RME1 => CLN2
- MATA2 -| RME1
- SWI6 -| IME1 (indirect effect)
- PKA -| MSN2_4 (phosphorylation)
- PKA -> EFG1 (phosphorylation)
- MSN2_4 => IME1
- EFG1 =| IME1
- PKA -| RIM15 (phosphorylation)
- RIM15 -> UME6 (phosphorylation)
- UME6 =| IME2
- MDS1 -> UME6 (phosphorylation)
- CDC45 --- MCM5 group
- the complex of CDC7 + DBF4 -> MCM5 group (phosphorylation)

## Orthologs on the map
- adenylate cyclase (K01768) [EC 4.6.1.1]: budding yeast CYR1
- checkpoint serine/threonine-protein kinase (BUB1, K02178) [EC 2.7.11.1]: human BUB1; budding yeast BUB1
- DNA replication licensing factor MCM5 (MCM5, CDC46, K02209) [EC 5.6.2.3]: human MCM5; budding yeast MCM5
- DNA replication licensing factor MCM7 (MCM7, CDC47, K02210) [EC 5.6.2.3]: human MCM7; budding yeast MCM7
- DNA replication licensing factor MCM4 (MCM4, CDC54, K02212) [EC 5.6.2.3]: human MCM4; budding yeast MCM4
- cell division control protein 6 (CDC6, K02213): human CDC6; budding yeast CDC6
- cell division control protein 7 (CDC7, K02214) [EC 2.7.11.1]: human CDC7; budding yeast CDC7
- serine/threonine-protein kinase CHEK1 (CHEK1, K02216) [EC 2.7.11.1]: human CHEK1; budding yeast CHK1
- G2/mitotic-specific cyclin 1 (CLB1, K02220): budding yeast CLB1
- regulatory subunit for Cdc7p protein kinase (DBF4, K02309): budding yeast DBF4
- separase (ESP1, K02365) [EC 3.4.22.49]: human ESPL1; budding yeast ESP1
- mitotic spindle assembly checkpoint protein MAD2 (MAD2, K02537): human MAD2L1; budding yeast MAD2
- DNA replication licensing factor MCM2 (MCM2, K02540) [EC 5.6.2.3]: human MCM2; budding yeast MCM2
- DNA replication licensing factor MCM3 (MCM3, K02541) [EC 5.6.2.3]: human MCM3; budding yeast MCM3
- DNA replication licensing factor MCM6 (MCM6, K02542) [EC 5.6.2.3]: human MCM6; budding yeast MCM6
- cell cycle checkpoint protein MEC1 (MEC1, K02543): budding yeast MEC1
- G2-specific checkpoint protein (MEC3, K02544): budding yeast MEC3
- origin recognition complex subunit 1 (ORC1, K02603): human ORC1; budding yeast ORC1
- origin recognition complex subunit 2 (ORC2, K02604): human ORC2; budding yeast ORC2
- origin recognition complex subunit 3 (ORC3, K02605): human ORC3; budding yeast ORC3
- origin recognition complex subunit 4 (ORC4, K02606): human ORC4; budding yeast ORC4
- origin recognition complex subunit 5 (ORC5, K02607): human ORC5; budding yeast ORC5
- origin recognition complex subunit 6 (ORC6, K02608): human ORC6; budding yeast ORC6
- cell cycle regulator (PDS1, K02627): budding yeast PDS1
- cell cycle checkpoint protein (HRAD1, RAD17, K02830) [EC 3.1.11.2]: human RAD1; budding yeast RAD17
- ser/thr/tyr protein kinase RAD53 (RAD53, K02831) [EC 2.7.11.-]: budding yeast RAD53
- substrate and inhibitor of the cyclin-dependent protein kinase CDC28 (SIC1, K03085): budding yeast SIC1
- mitosis inhibitor protein kinase SWE1 (SWE1, K03114) [EC 2.7.11.1]: budding yeast SWE1
- anaphase-promoting complex subunit 1 (APC1, ANAPC1, K03348): human ANAPC1; budding yeast APC1
- anaphase-promoting complex subunit 2 (APC2, ANAPC2, K03349): human ANAPC2; budding yeast APC2
- anaphase-promoting complex subunit 3 (APC3, CDC27, K03350): human CDC27; budding yeast CDC27
- anaphase-promoting complex subunit 4 (APC4, ANAPC4, K03351): human ANAPC4; budding yeast APC4
- anaphase-promoting complex subunit 5 (APC5, ANAPC5, K03352): human ANAPC5; budding yeast APC5
- anaphase-promoting complex subunit 6 (APC6, CDC16, K03353): human CDC16; budding yeast CDC16
- anaphase-promoting complex subunit 7 (APC7, ANAPC7, K03354): human ANAPC7
- anaphase-promoting complex subunit 8 (APC8, CDC23, K03355): human CDC23; budding yeast CDC23
- anaphase-promoting complex subunit 9 (APC9, K03356): budding yeast APC9
- anaphase-promoting complex subunit 10 (APC10, ANAPC10, K03357): human ANAPC10; budding yeast DOC1
- anaphase-promoting complex subunit 11 (APC11, ANAPC11, K03358): human ANAPC11; budding yeast APC11
- anaphase-promoting complex subunit 12 (APC12, CDC26, K03359): human CDC26; budding yeast CDC26
- cell division cycle 20, cofactor of APC complex (CDC20, K03363): human CDC20; budding yeast CDC20
- serine/threonine-protein phosphatase 2A regulatory subunit A (PPP2R1, K03456): human PPP2R1A, PPP2R1B; budding yeast TPD3
- protein kinase A (PKA, K04345) [EC 2.7.11.11]: human PRKACA, PRKACB, PRKACG, PRKX; budding yeast TPK1, TPK3, TPK2
- serine/threonine-protein phosphatase 2A catalytic subunit (PPP2C, K04382) [EC 3.1.3.16]: human PPP2CA, PPP2CB; budding yeast PPH21, PPH22
- cyclin-dependent kinase (CDC28, CDC2, K04563) [EC 2.7.11.22]: budding yeast CDC28
- guanine nucleotide-binding protein G(i) subunit alpha (GNAI, K04630): human GNAI1, GNAI2, GNAI3; budding yeast GPA2
- serine/threonine-protein phosphatase PP1 catalytic subunit (PPP1C, K06269) [EC 3.1.3.16]: human PPP1CA, PPP1CB, PPP1CC; budding yeast PPZ2, GLC7, PPZ1, PPQ1
- cell division control protein 45 (CDC45, K06628): human CDC45; budding yeast CDC45
- structural maintenance of chromosome 1 (SMC1, K06636): human SMC1B, SMC1A; budding yeast SMC1
- cell division cycle 14 (CDC14, K06639) [EC 3.1.3.16, 3.1.3.48]: human CDC14C, CDC14B, CDC14A; budding yeast CDC14
- G1/S-specific cyclin CLN3 (CLN3, K06646): budding yeast CLN3
- regulatory protein SWI6 (SWI6, K06648): budding yeast SWI6
- regulatory protein SWI4 (SWI4, K06649): budding yeast SWI4
- G1/S-specific cyclin CLN2 (CLN2, K06650): budding yeast CLN2
- S-phase entry cyclin 5/6 (CLB5_6, K06651): budding yeast CLB6, CLB5
- G2/mitotic-specific cyclin 3/4 (CLB3_4, K06659): budding yeast CLB3, CLB4
- cell cycle serine/threonine-protein kinase CDC5/MSD2 (CDC5, K06660) [EC 2.7.11.21]: budding yeast CDC5
- DNA repair protein RAD9 (RAD9, K06661): budding yeast RAD9
- cell cycle checkpoint protein (HRAD17, RAD24, K06662): human RAD17; budding yeast RAD24
- DNA damage checkpoint protein (DDC1, K06663): budding yeast DDC1
- structural maintenance of chromosome 3 (chondroitin sulfate proteoglycan 6) (SMC3, CSPG6, K06669): human SMC3; budding yeast SMC3
- cohesin complex subunit SA-1/2 (STAG1_2, SCC3, K06671): human STAG1, STAG2; budding yeast IRR1
- mitotic spindle assembly checkpoint protein MAD1 (MAD1, K06679): human MAD1L1; budding yeast MAD1
- cell division control protein CDC15 (CDC15, K06683) [EC 2.7.11.1]: budding yeast CDC15
- serine/threonine-protein kinase mTOR (MTOR, FRAP, K07203) [EC 2.7.11.1]: human MTOR; budding yeast TOR1, TOR2
- GTPase KRas (KRAS, KRAS2, K07827): human KRAS; budding yeast RAS2, RAS1
- MFS transporter, SP family, sugar:H+ symporter (HXT, K08139): budding yeast RGT2, SNF3, HXT15, HXT7, HXT6, HXT3, HXT13, HXT10, HXT4, HXT1, HXT5, HXT8, HXT9, HXT16, GAL2, HXT2, HXT14, HXT17, HXT11
- zinc finger protein RME1 (RME1, K09235): budding yeast RME1
- transcriptional regulatory protein UME6 (UME6, K09243): budding yeast UME6
- mating-type protein A1 (MATA1, K09358): budding yeast HMRA1
- mating-type protein A2 (MATA2, K09359): budding yeast HMLALPHA2, MATALPHA2, HMRA2
- zinc finger protein MSN2/4 (MSN2_4, K09468): budding yeast MSN4, MSN2
- meiotic recombination protein DMC1 (DMC1, K10872): human DMC1; budding yeast DMC1
- meiotic recombination protein SPO11 (SPO11, K10878): human SPO11; budding yeast SPO11
- shugoshin (SGO1, K11582): budding yeast SGO1
- serine/threonine-protein phosphatase 2A regulatory subunit B' (PPP2R5, K11584): human PPP2R5A, PPP2R5B, PPP2R5C, PPP2R5D, PPP2R5E; budding yeast RTS1
- DNA replication licensing factor, required for pre-replication complex assembly (TAH11, K12414): budding yeast TAH11
- anaphase-promoting complex subunit SWM1 (SWM1, APC13, K12416): budding yeast SWM1
- kinetochore protein SLK19 (SLK19, K12575): budding yeast SLK19
- sporulation-specific protein 12 (SPO12, K12576): budding yeast SPO12
- carbon catabolite-derepressing protein kinase (SNF1, K12761) [EC 2.7.11.1]: budding yeast SNF1
- G protein-coupled receptor GPR1 (GPR1, K12762): budding yeast GPR1
- enhanced filamentous growth protein 1 (EFG1, SOK2, K12763): budding yeast SOK2
- meiosis-inducing protein 1 (IME1, K12764): budding yeast IME1
- meiosis induction protein kinase IME2/SME1 (IME2, K12765) [EC 2.7.11.1]: budding yeast IME2
- serine/threonine-protein kinase MDS1/RIM11 (MDS1, RIM11, K12766) [EC 2.7.11.1]: budding yeast RIM11
- serine/threonine-protein kinase RIM15 (RIM15, K12767) [EC 2.7.11.36]: budding yeast RIM15
- synaptonemal complex protein ZIP1 (ZIP1, K12768): budding yeast ZIP1
- meiosis-specific transcription factor NDT80 (NDT80, K12769): budding yeast NDT80
- GLC7-interacting protein 1 (GIP1, K12770): budding yeast GIP1
- sporulation-specific protein 1 (SPS1, K12771) [EC 2.7.11.1]: budding yeast SPS1
- sporulation-specific protein 4 (SPS4, K12772): budding yeast SPS4
- sporulation-regulated protein 3 (SPR3, K12773): budding yeast SPR3
- monopolin complex subunit MAM1 (MAM1, K12774): budding yeast MAM1
- monopolin complex subunit LRS4 (LRS4, K12775): budding yeast LRS4
- meiosis-specific serine/threonine-protein kinase MEK1 (MEK1, K12776) [EC 2.7.11.1]: budding yeast MEK1
- protein RED1 (RED1, K12777): budding yeast RED1
- meiosis-specific protein (HORMAD, HOP1, K12778): human HORMAD2, HORMAD1; budding yeast HOP1
- suppressor of MAR1-1 protein (SUM1, K12779): budding yeast SUM1
- meiotic recombination protein REC8, fungi type (REC8, K12780): budding yeast REC8
- anaphase-promoting complex subunit MND2 (MND2, K12781): budding yeast MND2
- meiosis-specific APC/C activator protein AMA1 (AMA1, K12782): budding yeast AMA1
- sporulation-specific protein 1 (SSP1, K12783): budding yeast SSP1

## Compounds
- D-Glucose (C00031)
- HCO3- (C00288)
- 3',5'-Cyclic AMP (C00575)

## Related pathways
- Cell cycle - yeast (map04111)
- Ubiquitin mediated proteolysis (map04120)

## Cross-references
- GO: 0051321

## References
- Honigberg SM and Purnapatre K. Signal pathway integration in the switch from the mitotic cell cycle to meiosis in yeast. J Cell Sci 116:2137-47 (2003) doi:10.1242/jcs.00460
- Kassir Y et al. Transcriptional regulation of meiosis in budding yeast. Int Rev Cytol 224:111-71 (2003) doi:10.1016/S0074-7696(05)24004-4
- Honigberg SM. Ime2p and Cdc28p: co-pilots driving meiotic development. J Cell Biochem 92:1025-33 (2004) doi:10.1002/jcb.20131
- Hochwagen A and Amon A. Checking your breaks: surveillance mechanisms of meiotic recombination. Curr Biol 16:R217-28 (2006) doi:10.1016/j.cub.2006.03.009
- Hollingsworth NM. Deconstructing meiosis one kinase at a time: polo pushes past pachytene. Genes Dev 22:2596-600 (2008) doi:10.1101/gad.1727508
- Sourirajan A and Lichten M. Polo-like kinase Cdc5 drives exit from pachytene during budding yeast meiosis. Genes Dev 22:2627-32 (2008) doi:10.1101/gad.1711408
- Roeder GS and Bailis JM. The pachytene checkpoint. Trends Genet 16:395-403 (2000) doi:10.1016/S0168-9525(00)02080-1
- Barr FA et al. Polo-like kinases and the orchestration of cell division. Nat Rev Mol Cell Biol 5:429-40 (2004) doi:10.1038/nrm1401
- Lee BH and Amon A. Polo kinase--meiotic cell cycle coordinator. Cell Cycle 2:400-2 (2003) doi:10.4161/cc.2.5.475
- Buonomo SB et al. Division of the nucleolus and its release of CDC14 during anaphase of meiosis I depends on separase, SPO12, and SLK19. Dev Cell 4:727-39 (2003) doi:10.1016/S1534-5807(03)00129-1
- Oelschlaegel T et al. The yeast APC/C subunit Mnd2 prevents premature sister chromatid separation triggered by the meiosis-specific APC/C-Ama1. Cell 120:773-88 (2005) doi:10.1016/j.cell.2005.01.032
- Dai W and Wang X. The Yin and Yang of centromeric cohesion of sister chromatids: mitotic kinases meet protein phosphatase 2A. Cell Div 1:9 (2006) doi:10.1186/1747-1028-1-9
- Clift D et al. Shugoshin prevents cohesin cleavage by PP2A(Cdc55)-dependent inhibition of separase. Genes Dev 23:766-80 (2009) doi:10.1101/gad.507509
- Pesin JA and Orr-Weaver TL. Regulation of APC/C activators in mitosis and meiosis. Annu Rev Cell Dev Biol 24:475-99 (2008) doi:10.1146/annurev.cellbio.041408.115949
- Diamond AE et al. The anaphase promoting complex targeting subunit Ama1 links meiotic exit to cytokinesis during sporulation in Saccharomyces cerevisiae. Mol Biol Cell 20:134-45 (2009) doi:10.1091/mbc.E08-06-0615
- PubMed ids linked to this entry: 10973068, 12722950, 12730290, 12737807, 12963824, 15173822, 15258924, 15797379, 16546077, 16759372, 18598214, 18832063, 18832066, 18946082, 19299562
